Left side:
- L-cysteine [L-cysteine zwitterion] (inside): CHEBI:35235; formula C3H7NO2S, charge 0; SMILES [NH3+][C@@H](CS)C(=O)[O-]
Right side:
- L-cysteine [L-cysteine zwitterion] (outside): CHEBI:35235; formula C3H7NO2S, charge 0; SMILES [NH3+][C@@H](CS)C(=O)[O-]
Reaction SMILES (left to right): [NH3+][C@@H](CS)C(=O)[O-]>>[NH3+][C@@H](CS)C(=O)[O-]
Status: approved, transport across a membrane, chemically balanced.

Enzymes curated in Swiss-Prot (28 proteins, 26 organisms):
- Escherichia coli (strain K12): eamB, Cysteine/O-acetylserine efflux protein (P38101; physiological direction left-to-right; experimental; PMID:12562784)
- Homo sapiens (Human): MFSD12, Major facilitator superfamily domain-containing protein 12 (Q6NUT3; physiological direction left-to-right; experimental; PMID:33208952, PMID:37751742); SFXN1, Sideroflexin-1 (Q9H9B4; curator inference; PMID:30442778)
- Bos taurus (Bovine): SFXN1, Sideroflexin-1 (Q5E9M8; by similarity)
- Caenorhabditis elegans: sfxn-1.1, Sideroflexin-1.1 (Q09201; by similarity)
- Canis lupus familiaris (Dog) (Canis familiaris): MFSD12, Major facilitator superfamily domain-containing protein 12 (F1PZV2; physiological direction left-to-right; by similarity)
- Equus caballus (Horse): MFSD12, Major facilitator superfamily domain-containing protein 12 (A0A3Q2HW92; physiological direction left-to-right; by similarity)
- Escherichia coli (strain UTI89 / UPEC): eamB, Cysteine/O-acetylserine efflux protein (Q1R8F4; physiological direction left-to-right; by similarity)
- Escherichia coli O139:H28 (strain E24377A / ETEC): eamB, Cysteine/O-acetylserine efflux protein (A7ZQ23; physiological direction left-to-right; by similarity)
- Escherichia coli O157:H7: eamB, Cysteine/O-acetylserine efflux protein (Q8XA19; physiological direction left-to-right; by similarity)
- Escherichia coli O1:K1 / APEC: eamB, Cysteine/O-acetylserine efflux protein (A1AEA8; physiological direction left-to-right; by similarity)
- Escherichia coli O6:H1 (strain CFT073 / ATCC 700928 / UPEC): eamB, Cysteine/O-acetylserine efflux protein (Q8FF11; physiological direction left-to-right; by similarity)
- Escherichia coli O6:K15:H31 (strain 536 / UPEC): eamB, Cysteine/O-acetylserine efflux protein (Q0TER0; physiological direction left-to-right; by similarity)
- Escherichia coli O9:H4 (strain HS): eamB, Cysteine/O-acetylserine efflux protein (A8A390; physiological direction left-to-right; by similarity)
- Klebsiella pneumoniae subsp. pneumoniae (strain ATCC 700721 / MGH 78578): eamB, Cysteine/O-acetylserine efflux protein (A6T515; physiological direction left-to-right; by similarity)
- Mus musculus (Mouse): Mfsd12, Major facilitator superfamily domain-containing protein 12 (Q3U481; physiological direction left-to-right; by similarity); Sfxn1, Sideroflexin-1 (Q99JR1; by similarity)
- Ovis aries (Sheep): SFXN1, Sideroflexin-1 (B2LU20; by similarity)
- Rattus norvegicus (Rat): Sfxn1, Sideroflexin-1 (Q63965; by similarity)
- Salmonella choleraesuis (strain SC-B67): eamB, Cysteine/O-acetylserine efflux protein (Q57L56; physiological direction left-to-right; by similarity)
- Salmonella paratyphi A (strain ATCC 9150 / SARB42): eamB, Cysteine/O-acetylserine efflux protein (Q5PNB4; physiological direction left-to-right; by similarity)
- Salmonella typhi: eamB, Cysteine/O-acetylserine efflux protein (Q8Z4J7; physiological direction left-to-right; by similarity)
- Salmonella typhimurium (strain LT2 / SGSC1412 / ATCC 700720): eamB, Cysteine/O-acetylserine efflux protein (Q8ZMX5; physiological direction left-to-right; by similarity)
- Shigella boydii serotype 4 (strain Sb227): eamB, Cysteine/O-acetylserine efflux protein (Q31XQ6; physiological direction left-to-right; by similarity)
- Shigella flexneri: eamB, Cysteine/O-acetylserine efflux protein (Q83K22; physiological direction left-to-right; by similarity)
- Shigella flexneri serotype 5b (strain 8401): eamB, Cysteine/O-acetylserine efflux protein (Q0T1S8; physiological direction left-to-right; by similarity)
- Shigella sonnei (strain Ss046): eamB, Cysteine/O-acetylserine efflux protein (Q3YYT7; physiological direction left-to-right; by similarity)
- Sus scrofa (Pig): SFXN1, Sideroflexin-1 (A5A761; by similarity)

Literature: PMID:12562784, PMID:33208952, PMID:10863037

These participants make up RHEA:29655: L-cysteine(in) = L-cysteine(out)
Cross-references: Reactome R-HSA-352191.4; Reactome R-HSA-376200.3; EcoCyc RXN0-1924; MetaCyc RXN0-1924
